Pinellia tuber (JP19)
KEGG drug D06778

Properties
  Source: Pinellia ternata
  Component: 3,4-Dihydroxybenzaldehyde, L-Ephedrine, Arginine, beta-Sitosterol, Palmitic acid, Calcium oxalate, Amylose, Guanosine, Choline, L-Galacturonic acid calcium salt, D-Galacturonic acid calcium salt, Sitogluside, Homogentisate, beta-Sitosteryl-beta-D-glucoside, Arabino galacturonan, Triterpenoid, D-Glucose, D-Glucuronate, Rhamnose

Efficacy
  Anti-emetic, Antitussive, Expectorant, Sedative

Classification
  Therapeutic category of drugs in Japan > 5  Crude drugs and Chinese medicine formulations > 51  Crude drugs > 510  Crude drugs > 5100  Crude drugs
  Classification of Japanese OTC drugs > Agents for nervous and sensory systems > 06 Antivertigo drugs (incl. motion/morning sickness remedies)
  Classification of Japanese OTC drugs > Agents for respiratory organs > 26 Antitussives and expectorants
  Classification of Japanese OTC drugs > Herbal preparations (not belonging to other categories) > 80 Herbal preparations (not belonging to other categories)
  Risk category of Japanese OTC drugs > Second-class OTC drugs > Crude drugs > Pinellia tuber
  Risk category of Japanese OTC drugs > Third-class OTC drugs > Crude drugs > Pinellia tuber
  Traditional Chinese Medicine in Japan > Crude drugs > Drugs for dampness > Cough suppressants and expectorants
  Crude drugs > Monocot plants > Araceae (arum family)
  Drugs listed in the Japanese Pharmacopoeia > Crude drugs

Comment
  Araceae (arum family) Pinellia tuber
  Major component: Homogentisic acid
  Therapeutic category: 5100
  Product: D06778<JP>

Cross-references
  PubChem: 47208429
